L-arabinose 1-dehydrogenase [NAD(P)(+)]
Rhea reaction RHEA:42664

Enzyme classification: EC 1.1.1.376, L-arabinose 1-dehydrogenase [NAD(P)(+)]
Equation: alpha-L-arabinopyanose + NADP(+) = L-arabinono-1,4-lactone + NADPH + H(+)
Left side:
- alpha-L-arabinopyanose [α-L-arabinopyranose]: CHEBI:46987; formula C5H10O5, charge 0; SMILES O[C@@H]1[C@@H](O)[C@@H](O)CO[C@H]1O
- NADP(+) [NADP(3−)]: CHEBI:58349; formula C21H25N7O17P3, charge -3; SMILES NC(=O)c1ccc[n+]([C@@H]2O[C@H](COP(=O)([O-])OP(=O)([O-])OC[C@H]3O[C@@H](n4cnc5c(N)ncnc54)[C@H](OP(=O)([O-])[O-])[C@@H]3O)[C@@H](O)[C@H]2O)c1
Right side:
- L-arabinono-1,4-lactone: CHEBI:17100; formula C5H8O5, charge 0; SMILES O=C1O[C@@H](CO)[C@H](O)[C@H]1O
- NADPH [NADPH(4−)]: CHEBI:57783; formula C21H26N7O17P3, charge -4; SMILES NC(=O)C1=CN([C@@H]2O[C@H](COP(=O)([O-])OP(=O)([O-])OC[C@H]3O[C@@H](n4cnc5c(N)ncnc54)[C@H](OP(=O)([O-])[O-])[C@@H]3O)[C@@H](O)[C@H]2O)C=CC1
- H(+) [hydron]: CHEBI:15378; formula H, charge 1; SMILES [H+]
Reaction SMILES (left to right): O[C@@H]1[C@@H](O)[C@@H](O)CO[C@H]1O.NC(=O)C1=CC=C[N+]([C@@H]2O[C@H](COP(=O)([O-])OP(=O)([O-])OC[C@H]3O[C@@H](N4C=NC5=C4N=CN=C5N)[C@H](OP(=O)([O-])[O-])[C@@H]3O)[C@@H](O)[C@H]2O)=C1>>O=C1O[C@@H](CO)[C@H](O)[C@H]1O.NC(=O)C1=CN([C@@H]2O[C@H](COP(=O)([O-])OP(=O)([O-])OC[C@H]3O[C@@H](N4C=NC5=C4N=CN=C5N)[C@H](OP(=O)([O-])[O-])[C@@H]3O)[C@@H](O)[C@H]2O)C=CC1.[H+]
Status: approved, chemically balanced.
Cross-references: MetaCyc RXN-21507; MetaCyc RXN-8774; KEGG R10787

Enzymes curated in Swiss-Prot (2 proteins, 2 organisms):
- Azospirillum brasilense: araA, L-arabinose 1-dehydrogenase (NAD(P)(+)) (Q53TZ2; experimental; PMID:16326697)
- Haloferax volcanii (strain ATCC 29605 / DSM 3757 / JCM 8879 / NBRC 14742 / NCIMB 2012 / VKM B-1768 / DS2) (Halobacterium volcanii): xacB, L-arabinose 1-dehydrogenase (NAD(P)(+)) (D4GP33; experimental; PMID:23949136)

Literature: PMID:23949136, PMID:16326697, PMID:25236800, PMID:13271422
